Regulon: NtrC regulon
Organism: Shewanella denitrificans OS217
Source: RegPrecise 3
Regulator type: Transcription factor
Regulation mode: activator
Size: 5 genes in 3 operons
Method: comparative genomics reconstruction; positions are relative to the first gene's start codon
Biological process: Nitrogen assimilation
Effector: Phosphorylated NtrB, signal histidine kinase
Regulator family: Fis
Regulator locus tag: Sden_3458
Regulog: NtrC - Shewanellaceae

Regulated operons:
Operon ntrB-ntrC
  Sites: TGCACCATAGTGGTGCA at -79 (score 6); TGCACCACAATGGTGCG at -52 (score 5.8)
  ntrB (Sden_3457): nitrogen regulation protein
  ntrC (Sden_3458): nitrogen regulation protein NR(I)
Operon glnA
  Sites: TGCACCATAACGGTGCG at -251 (score 5.7); TGCACCATTATGGTGAT at -228 (score 5)
  glnA (Sden_3454): glutamine synthetase, type I
Operon glnB-amtB
  Sites: TGCGCCACTTAGGTGCA at -195 (score 5.2); CGCACCTTATTGGTGCA at -152 (score 5.7)
  glnB (Sden_2905): nitrogen regulatory protein P-II 1
  amtB (Sden_2904): ammonium transporter
